RHEA:54088: 3,4-dihydroxyphenylacetate + NADH + O2 + H(+) = 2,4,5-trihydroxyphenylacetate + NAD(+) + H2O

Left side:
- 3,4-dihydroxyphenylacetate [(3,4-dihydroxyphenyl)acetate]: CHEBI:17612; formula C8H7O4, charge -1; SMILES O=C([O-])Cc1ccc(O)c(O)c1
- NADH [NADH(2−)]: CHEBI:57945; formula C21H27N7O14P2, charge -2; SMILES NC(=O)C1=CN([C@@H]2O[C@H](COP(=O)([O-])OP(=O)([O-])OC[C@H]3O[C@@H](n4cnc5c(N)ncnc54)[C@H](O)[C@@H]3O)[C@@H](O)[C@H]2O)C=CC1
- O2 [dioxygen]: CHEBI:15379; formula O2, charge 0; SMILES O=O
- H(+) [hydron]: CHEBI:15378; formula H, charge 1; SMILES [H+]
Right side:
- 2,4,5-trihydroxyphenylacetate: CHEBI:138056; formula C8H7O5, charge -1; SMILES O=C([O-])Cc1cc(O)c(O)cc1O
- NAD(+) [NAD(1−)]: CHEBI:57540; formula C21H26N7O14P2, charge -1; SMILES NC(=O)c1ccc[n+]([C@@H]2O[C@H](COP(=O)([O-])OP(=O)([O-])OC[C@H]3O[C@@H](n4cnc5c(N)ncnc54)[C@H](O)[C@@H]3O)[C@@H](O)[C@H]2O)c1
- H2O [water]: CHEBI:15377; formula H2O, charge 0; SMILES O
Reaction SMILES (left to right): O=C([O-])CC1=CC(O)=C(O)C=C1.NC(=O)C1=CN([C@@H]2O[C@H](COP(=O)([O-])OP(=O)([O-])OC[C@H]3O[C@@H](N4C=NC5=C4N=CN=C5N)[C@H](O)[C@@H]3O)[C@@H](O)[C@H]2O)C=CC1.O=O.[H+]>>O=C([O-])CC1=C(O)C=C(O)C(O)=C1.NC(=O)C1=CC=C[N+]([C@@H]2O[C@H](COP(=O)([O-])OP(=O)([O-])OC[C@H]3O[C@@H](N4C=NC5=C4N=CN=C5N)[C@H](O)[C@@H]3O)[C@@H](O)[C@H]2O)=C1.[H]O[H]
Status: approved, chemically balanced.

Enzymes curated in Swiss-Prot (1 proteins, 1 organisms):
- Aspergillus nidulans (Emericella nidulans): phacB, 3-hydroxyphenylacetate 6-hydroxylase (Q078T0; experimental; PMID:10329644, PMID:17189487)

Literature: PMID:17189487
